# Amibegron
KEGG drug group DG01237

Class:
* Cardiovascular agent
* DG01456  Adrenergic receptor agonist
* DG01455  beta-Adrenergic receptor agonist
* DG01453  beta3-Adrenergic receptor agonist

Members:
* D08850  Amibegron (USAN/INN)
* D08851  Amibegron hydrochloride (USAN)
